Left side:
- 1-hexadecanoyl-sn-glycero-3-phosphate [1-palmitoyl-sn-glycerol 3-phosphate(2−)]: CHEBI:57518; formula C19H37O7P, charge -2; SMILES CCCCCCCCCCCCCCCC(=O)OC[C@@H](O)COP(=O)([O-])[O-]
- tetradecanoyl-CoA [myristoyl-CoA(4−)]: CHEBI:57385; formula C35H58N7O17P3S, charge -4; SMILES CCCCCCCCCCCCCC(=O)SCCNC(=O)CCNC(=O)[C@H](O)C(C)(C)COP(=O)([O-])OP(=O)([O-])OC[C@H]1O[C@@H](n2cnc3c(N)ncnc32)[C@H](O)[C@@H]1OP(=O)([O-])[O-]
Right side:
- 1-hexadecanoyl-2-tetradecanoyl-sn-glycero-3-phosphate [1-hexadecanoyl-2-tetradecanoyl-sn-glycero-3-phosphate(2−)]: CHEBI:72858; formula C33H63O8P, charge -2; SMILES CCCCCCCCCCCCCCCC(=O)OC[C@H](COP(=O)([O-])[O-])OC(=O)CCCCCCCCCCCCC
- CoA [coenzyme A(4−)]: CHEBI:57287; formula C21H32N7O16P3S, charge -4; SMILES CC(C)(COP(=O)([O-])OP(=O)([O-])OC[C@H]1O[C@@H](n2cnc3c(N)ncnc32)[C@H](O)[C@@H]1OP(=O)([O-])[O-])[C@@H](O)C(=O)NCCC(=O)NCCS
Reaction SMILES (left to right): CCCCCCCCCCCCCCCC(=O)OC[C@@H](O)COP(=O)([O-])[O-].CCCCCCCCCCCCCC(=O)SCCNC(=O)CCNC(=O)[C@H](O)C(C)(C)COP(=O)([O-])OP(=O)([O-])OC[C@H]1O[C@@H](N2C=NC3=C2N=CN=C3N)[C@H](O)[C@@H]1OP(=O)([O-])[O-]>>CCCCCCCCCCCCCCCC(=O)OC[C@H](COP(=O)([O-])[O-])OC(=O)CCCCCCCCCCCCC.CC(C)(COP(=O)([O-])OP(=O)([O-])OC[C@H]1O[C@@H](N2C=NC3=C2N=CN=C3N)[C@H](O)[C@@H]1OP(=O)([O-])[O-])[C@@H](O)C(=O)NCCC(=O)NCCS
Status: approved, chemically balanced.

Enzymes curated in Swiss-Prot (2 proteins, 2 organisms):
- Homo sapiens (Human): AGPAT2, 1-acyl-sn-glycerol-3-phosphate acyltransferase beta (O15120; physiological direction left-to-right; experimental; PMID:9242711)
- Mus musculus (Mouse): Agpat2, 1-acyl-sn-glycerol-3-phosphate acyltransferase beta (Q8K3K7; physiological direction left-to-right; by similarity)

Literature: PMID:9242711

These participants make up RHEA:35899: 1-hexadecanoyl-sn-glycero-3-phosphate + tetradecanoyl-CoA = 1-hexadecanoyl-2-tetradecanoyl-sn-glycero-3-phosphate + CoA
Specific form of: a 1-acyl-sn-glycero-3-phosphate + tetradecanoyl-CoA = a 1-acyl-2-tetradecanoyl-sn-glycero-3-phosphate + CoA (RHEA:33323)
